MNXR157875: Transport of GlyLysCys, Extracellular

Reaction: PMF (MNXM01) [side 1] + Glycyl-Lysyl-Cysteine (MNXM744725) [side 1] = PMF (MNXM01) [side 2] + Glycyl-Lysyl-Cysteine (MNXM744725) [side 2]
Mass and charge balanced. Transport between compartments.
Compounds:
- PMF (MNXM01; mnx:PMF), H, charge 1, SMILES [H+]
- Glycyl-Lysyl-Cysteine (MNXM744725; biggM:glylyscys), C11H23N4O4S, charge 1, SMILES NCC(=O)N[C@@H](CCCC[NH3+])C(=O)N[C@H](CS)C(=O)O

The same reaction in each source database:
- BiGG GLYLYSCYSt (Transport of GlyLysCys, Extracellular): H+ [cytosol] + Glycyl-Lysyl-Cysteine [cytosol] = H+ [extracellular] + Glycyl-Lysyl-Cysteine [extracellular]
- VMH GLYLYSCYSt: h [extracellular] + Glycyl-Lysyl-Cysteine [extracellular] => h [cytosol] + Glycyl-Lysyl-Cysteine [cytosol]
